Organism: Mus musculus
Source: PhosphoSitePlus regulatory sites

Modified sites with a known effect (3):
- S394 phosphorylation: EDAVHEDsGDEDGED | function: enzymatic activity, induced | PMID 21576649
- S422 phosphorylation: IACDEEFsDSEDEGE | function: enzymatic activity, induced | PMID 21576649
- S424 phosphorylation: CDEEFSDsEDEGEGG | function: enzymatic activity, induced | PMID 21576649

Protein: Hdac2 (histone deacetylase 2)
Protein type: DEACETYLASE; Deacetylase; EC 3.5.1.98; Nuclear receptor co-regulator; Transcription, coactivator/corepressor
UniProt: P70288
